Pik3cd, phosphatidylinositol 3-kinase catalytic delta polypeptide (Mus musculus)

Lipid-related gene in the LIPID MAPS Proteome Database (LMP000808). Gene ID 18707. UniProt O35904, Q3T9Y0, Q3UDT3.

Synonyms: 2410099E07Rik; 2610208K16Rik; AW545373; p110delta
Alternate names: phosphatidylinositol 4,5-bisphosphate 3-kinase catalytic subunit delta isoform; PI3Kdelta; PI3K-delta; p100 delta; PI3-kinase subunit delta; ptdIns-3-kinase subunit delta; ptdIns-3-kinase subunit p110-delta; phosphoinositide 3 kinase P110delta; phosphatidylinositol 3-kinase p110 delta; catalytic phosphatidylinositol 3-kinase delta; phosphatidylinositol 3-kinase catalytic subunit delta; phosphatidylinositol 4,5-bisphosphate 3-kinase 110 kDa catalytic subunit delta; phosphatidylinositol-4,5-bisphosphate 3-kinase 110 kDa catalytic subunit delta; phosphatidylinositol-4,5-bisphosphate 3-kinase catalytic subunit delta isoform
Map Location: 4 E2 4
EC Number: 2.7.1.153
Catalytic Activity: ATP + 1-phosphatidyl-1D-myo-inositol 4,5- bisphosphate = ADP + 1-phosphatidyl-1D-myo-inositol 3,4,5- trisphosphate.
Disruption Phenotype: Null mutants are viable and fertile but display defective adaptive and innate immune responses due to signaling defects in multiple cell types including B-, T- and mast and natural killer cells. {ECO:0000269 PubMed:12130661, ECO:0000269 PubMed:12235209, ECO:0000269 PubMed:15496927, ECO:0000269 PubMed:18259608, ECO:0000269 PubMed:18809712}.
Enzyme Regulation: Activated by growth factors and cytokine receptors through a tyrosine-kinase-dependent mechanism. Activated by RAS. IC87114 inhibits lipid kinase activity and is selective in cells at doses up to 5-10 uM. Among other effects, IC87114 reduces allergic responses, prevents the recruitment of antigen-specific T cells into target tissue, and affects natural killer cell chemotaxis. {ECO:0000269 PubMed:15496927, ECO:0000269 PubMed:18259608, ECO:0000269 PubMed:19297623}.
Function: Phosphoinositide-3-kinase (PI3K) that phosphorylates PftdIns(4,5)P2 (Phosphatidylinositol 4,5-bisphosphate) to generate phosphatidylinositol 3,4,5-trisphosphate (PIP3). PIP3 plays a key role by recruiting PH domain-containing proteins to the membrane, including AKT1 and PDPK1, activating signaling cascades involved in cell growth, survival, proliferation, motility and morphology. Mediates immune responses. Plays a role in B-cell development, proliferation, migration, and function. Required for B-cell receptor (BCR) signaling. Mediates B-cell proliferation response to anti-IgM, anti-CD40 and IL4 stimulation. Promotes cytokine production in response to TLR4 and TLR9. Required for antibody class switch mediated by TLR9. Involved in the antigen presentation function of B-cells. Involved in B-cell chemotaxis in response to CXCL13 and sphingosine 1-phosphate (S1P). Required for proliferation, signaling and cytokine production of naive, effector and memory T-cells. Required for T-cell receptor (TCR) signaling. Mediates TCR signaling events at the immune synapse. Activation by TCR leads to antigen-dependent memory T-cell migration and retention to antigenic tissues. Together with PIK3CG participates in T-cell development. Contributes to T-helper cell expansion and differentiation. Required for T-cell migration mediated by homing receptors SELL/CD62L, CCR7 and S1PR1 and antigen dependent recruitment of T-cells. Together with PIK3CG is involved in natural killer (NK) cell development and migration towards the sites of inflammation. Participates in NK cell receptor activation. Have a role in NK cell maturation and cytokine production. Together with PIK3CG is involved in neutrophil chemotaxis and extravasation. Together with PIK3CG participates in neutrophil respiratory burst. Have important roles in mast-cell development and mast cell mediated allergic response. Involved in stem cell factor (SCF)-mediated proliferation, adhesion and migration. Required for allergen-IgE-induced degranulation and cytokine release. The lipid kinase activity is required for its biological function. {ECO:0000269 PubMed:12130661, ECO:0000269 PubMed:12235209, ECO:0000269 PubMed:15496927, ECO:0000269 PubMed:16116162, ECO:0000269 PubMed:18259608, ECO:0000269 PubMed:18809712, ECO:0000269 PubMed:19297623}.
Pathway: Phospholipid metabolism; phosphatidylinositol phosphate biosynthesis.
Ptm: Autophosphorylation on Ser-1038 results in the almost complete inactivation of the lipid kinase activity. {ECO:0000250}.
Similarity: Belongs to the PI3/PI4-kinase family. {ECO:0000255 PROSITE-ProRule:PRU00877, ECO:0000255 PROSITE- ProRule:PRU00879, ECO:0000255 PROSITE-ProRule:PRU00880}.
Similarity: Contains 1 C2 PI3K-type domain. {ECO:0000255 PROSITE- ProRule:PRU00880}.
Similarity: Contains 1 PI3K-ABD domain. {ECO:0000255 PROSITE- ProRule:PRU00877}.
Similarity: Contains 1 PI3K/PI4K domain. {ECO:0000255 PROSITE- ProRule:PRU00269}.
Similarity: Contains 1 PI3K-RBD domain. {ECO:0000255 PROSITE- ProRule:PRU00879}.
Similarity: Contains 1 PIK helical domain. {ECO:0000255 PROSITE- ProRule:PRU00878}.
Subcellular Location: Cytoplasm {ECO:0000250}.
Subunit: Heterodimer of a catalytic subunit PIK3CD and a p85 regulatory subunit (PIK3R1, PIK3R2 or PIK3R3). Interacts with ERAS and HRAS. {ECO:0000269 PubMed:12774123}.
Tissue Specificity: Isoform 1 is expressed in spleen and lung (at protein level). Isoform 1 is expressed predominantly in leukocytes. {ECO:0000269 PubMed:22020336}.
KEGG pathways: AMPK signaling pathway; cAMP signaling pathway; cGMP-PKG signaling pathway; Signaling pathways regulating pluripotency of stem cells
GO function: 1-phosphatidylinositol-3-kinase activity (IBA); 1-phosphatidylinositol-4-phosphate 3-kinase activity (IBA); ATP binding (IEA); phosphatidylinositol-4,5-bisphosphate 3-kinase activity (IBA)
GO process: B cell activation (IMP); B cell homeostasis (IMP); cell differentiation (IEA); cell surface receptor signaling pathway (IMP); chemotaxis (IEA); inflammatory response (IEA); innate immune response (IEA); phosphatidylinositol-3-phosphate biosynthetic process (IBA); phosphatidylinositol-mediated signaling (IEA)
GO component: phosphatidylinositol 3-kinase complex (IBA); plasma membrane (IBA)
Domains: Armadillo-type fold; C2 domain; Phosphatidylinositol 3-/4-kinase, catalytic domain; Phosphatidylinositol 3-kinase Ras-binding (PI3K RBD) domain; Phosphatidylinositol 3-kinase adaptor-binding (PI3K ABD) domain; Phosphatidylinositol 3-kinase, C2 domain; Phosphatidylinositol 3/4-kinase, conserved site; Phosphatidylinositol Kinase; Phosphoinositide 3-kinase, accessory (PIK) domain; Protein kinase-like domain; Ubiquitin-related domain